NMDARs mediate peripheral and central sensitization contributing to chronic orofacial pain
NMDARs mediate peripheral and central sensitization contributing to chronic orofacial pain. Ya-Jing Liu, et al. Front Cell Neurosci. 2022;16:999509. PMC9553029, F3

The biological mechanisms of NMDARs in the TG underlying regulating peripheral sensitization of orofacial pain. NMDARs are involved in the activation of chronic orofacial pain-related intracellular signaling pathways and the communication among the neuronal and satellite glial cells (SGCs) in the TG. NR1 forms a complex with α2δ-1 in the TGNeurons (TGNs) and activates SGCs, and the α2δ-1-NR1 complex is upregulated after trigeminal nerve injury, α2δ-1 may regulate NR1 expression through PKC. NR1-Src-Panx1 signal pathway distributes in the TGNs and SGCs contributes to orofacial neuropathic pain following trigeminal nerve injury. Activation of NMDARs results in phosphorylation of TRPV1, primarily at serine residues through the activation of PKC and CaMKII pathways in rat trigeminal sensory neurons, and NMDAR and TRPV1 interactions are essential for the development of mechanical hyperalgesia in the masseter muscle after inflammation. NR2B/CaMKII acts as an upstream cascade to facilitate cAMP production and ERK-CREB activation in the TG after inflammatory and nerve injury.

Possible Homo sapiens genes, matched automatically to the figure's text: TG, PANX1, HP, TRPV1
